Zinc Sulfate
Meleagris gallopavo, Comparative Toxicogenomics Database, MeSH D019287

Interactions in context:
- Zinc Sulfate inhibits the reaction [[hexyl 2,5-dichlorophenylphosphoroamidate co-treated with Copper Sulfate] results in increased hydrolysis of ALB protein] (PMID 34022193)
